EC 1.3.1.6: fumarate reductase (NADH) (BRENDA) (part 1 of 2)
Reaction: succinate + NAD+ = fumarate + NADH + H+
Class: Oxidoreductases > Acting on the CH-CH group of donors > With NAD+ or NADP+ as acceptor
Synonyms: ABB37_00293, FRD, FRdABCD, FRDg, FRDm1, FRDm2, FRDS, Frds1p, fumarate reductase, KPA86010, KPK_2907, mitochondrial rhodoquinol-fumarate reductase, NADH-dependent fumarate reductase, NADH-FR, NADH-FRD, NADH-fumarate reductase, NFRD, QFR
KEGG pathways: Microbial metabolism in diverse environments; Phenylalanine metabolism
BRENDA pathways: citric acid cycle

Hopgood, M.F.; Walker, D.J. Succinic acid production by rumen bacteria: III Enzymatic studies on the formation of succinate by Ruminococcus flavefaciens (1969), Aust. J. Biol. Sci., 22, 1413-1424.
Organisms: Ruminococcus flavefaciens
Natural substrates and products: fumarate + NADH + H+ -> succinate + NAD+ (realizes formation of succinate from oxalacetate)
Substrates and products: fumarate + NADH + H+ -> succinate + NAD+
Cofactors: NADH; NADPH (about 20% of activity with NADH)

Aue, B.J.; Deibel, R.H. Fumarate reductase activity of Streptococcus faecalis (1967), J. Bacteriol., 93, 1770-1776.
Organisms: Enterococcus faecalis
Natural substrates and products: fumarate + NADH + H+ -> succinate + NAD+
Substrates and products: fumarate + FMNH2 <=> succinate + FMN; fumarate + NADH + H+ => succinate + NAD+ (FMNH2 serves as cofactor); maleate + NADH => succinate + NAD+; mesaconate + NADH -> methylsuccinate + NAD+
Cofactors: FMNH2; NADH
Activators (+): alanine; glycine; histidine
Inhibitors (-): citraconate (slight inhibition); iodoacetate (slight inhibition); malonate (slight inhibition); p-chloromercuribenzoate (slight inhibition); succinate (slight inhibition); trans-, trans muconate (slight inhibition)
KM: 0.2 mM for FMNH2
Specific activity: 0.23 µmol/min/mg (in presence of 10 mM thioglycolate)
pH optimum: 7.4
pH range: 5-8
Stability: stabilized against air oxidation with 10 mM thioglycollate
Storage: stable in lyophylized whole cells
Oxidation stability: sensitive to air oxidation, loss of activity

Dorn, M.; Andreesen, J.R.; Gottschalk, G. Fumarate reductase of Clostridium formicoaceticum. A peripheral membrane protein (1978), Arch. Microbiol., 119, 7-11.
Organisms: Clostridium formicaceticum
Natural substrates and products: fumarate + NADH + H+ -> succinate + NAD+
Cofactors: FMNH2; NADH
Specific activity: 20.6 µmol/min/mg (in supernatant of spheroplasts)
Localisation: membrane
Storage: -20°C, 20 mM HEPES, pH 8, 0.6 M sucrose, 1 mM DTE, 15% loss of activity within 1 month, 38% loss of activity within 1 year

Hillier, A.J.; Jericho, R.E.; Green, S.M.; Jago, G.R. Properties and function of fumarate reductase (NADH) in Streptococcus lactis (1979), Aust. J. Biol. Sci., 32, 625-635.
Organisms: Enterococcus faecalis, Lactococcus lactis
Natural substrates and products: fumarate + NADH + H+ -> succinate + NAD+ [Lactococcus lactis]; fumarate + NADH + H+ -> succinate + NAD+ (may replace oxygen as terminal elecron acceptor) [Enterococcus faecalis]
Substrates and products: acrylic acid + NADH -> propanoic acid + NAD+ (poor substrate) [Lactococcus lactis]; cinnamic acid + NADH + H+ -> 3-phenylpropanoic acid + NAD+ (poor substrate) [Lactococcus lactis]; citraconic acid + NADH -> 2-methylbutanedioic acid + NAD+ (very poor substrate) [Lactococcus lactis]; fumarate + NADH + H+ => succinate + NAD+ [Enterococcus faecalis]; fumarate + NADH + H+ => succinate + NAD+ (strain C10 only active with FADH2 or FMNH2) [Lactococcus lactis]; maleate + NADH => succinate + NAD+ [Enterococcus faecalis]; maleate + NADH => succinate + NAD+ (90% as effective as furmarate) [Lactococcus lactis]; mesaconate + NADH -> methylsuccinate + NAD+ [Enterococcus faecalis]; mesaconate + NADH -> methylsuccinate + NAD+ (very poor substrate) [Lactococcus lactis]
Cofactors: FADH2 (non covalently bound) [Lactococcus lactis]; FMNH2 [Lactococcus lactis, Enterococcus faecalis]; NADH [Lactococcus lactis, Enterococcus faecalis]
Inhibitors (-): Cinnamic acid (preincubation) [Lactococcus lactis]; citraconate [Enterococcus faecalis]; citraconate (preincubation) [Lactococcus lactis]; mesaconic acid (strong inhibition with and without preincubation) [Lactococcus lactis]; succinate [Enterococcus faecalis]; succinate (preincubation) [Lactococcus lactis]
Specific activity: 2.7 µmol/min/mg (partially purified enzyme) [Lactococcus lactis]
pH optimum: 6.5 [Lactococcus lactis]
pH range: 5-7.5 [Lactococcus lactis]
Purification: partial [Lactococcus lactis]

Wetzstein, H.G.; Gottschalk, G. A sodium-stimulated membrane-bound fumarate reductase system in Bacteroides amylophilus (1985), Arch. Microbiol., 143, 157-162.
Organisms: Ruminobacter amylophilus
Natural substrates and products: fumarate + NADH + H+ -> succinate + NAD+
Substrates and products: fumarate + FADH2 <=> succinate + FAD; fumarate + FMNH2 <=> succinate + FMN
Cofactors: FADH2; FMNH2; NADH
Metals and ions: Na+ (slight activation)
Activators (+): Triton X-100 (up to 17fold increase in methyl viologen dependent activity, loss of NADH dependent activity)
Inhibitors (-): 2-n-heptyl-4-hydroxyquinoline-N-oxide (strong inhibitor); Acriflavin (specific inhibition of NADH dependent activity); ClHgSO3H (inhibition with all cofactors except the methyl viologen dependent activity); KCN (inhibition with all cofactors except the methyl viologen dependent activity); inactivation by irradiation at 254 nm, can be partially restored by addition of 2,3-dimethyl-1,4-naphthoquinone; Triton X-100 (complete loss of NADH dependent activity at concentration of 0.05%, up to 17fold increase in methyl viologen dependent activity); Zn2+ (strong inhibitor)
KM: 0.004 mM for NADH; 0.025 mM for fumarate; 0.086 mM for FMNH2; 0.28 mM for FADH2
Specific activity: 0.14-0.25 µmol/min/mg (with NADH, FMNH2 and FADH2); 0.84 µmol/min/mg (with benzyl- or mehtyl viologen)
Localisation: membrane
Stability: inactivation by irradiation at 254 nm
Oxidation stability: sensitive to air oxidation, loss of activity

Meinhardt, S.W.; Glass, T.L. Characterization of the NADH dehydrogenase and fumarate reductase of Fibrobacter succinogenes subsp. succinogenes S85 (1994), Arch. Microbiol., 162, 329-334.
Organisms: Fibrobacter succinogenes
Natural substrates and products: fumarate + NADH + H+ -> succinate + NAD+ (realizes formation of succinate from oxalacetate)
Substrates and products: fumarate + NADH + H+ -> succinate + NAD+
Cofactors: NADH
Activators (+): KCl (can repace for NaCl); NaCl (required for full activity, about 10fold activation at 150 mM)
Inhibitors (-): 2-n-heptyl-4-hydroxyquinoline-N-oxide (strong inhibitor); rotenone
Ki: 0.0006 mM for 2-n-heptyl-4-hydroxyquinoline-N-oxide; 0.001 mM for rotenone
Specific activity: 0.2-0.4 µmol/min/mg
Localisation: membrane
pH optimum: 6 (in presence of NaCl, without NaCl maximum activity below pH 5)
pH range: 5.5-7 (in presence of NaCl)

Christmas, P.B.; Turrens, J.F. Separation of NADH-fumarate reductase and succinate dehydrogenase activities in Trypanosoma cruzi (2000), FEMS Microbiol. Lett., 183, 225-228.
Organisms: Trypanosoma cruzi
Natural substrates and products: fumarate + NADH + H+ -> succinate + NAD+
Cofactors: NADH
Localisation: membrane (released by incubation with 300 mM KCl)

Chen, M.; Zhai, L.; Christensen, S.B.; Theander, T.G.; Kharazmi, A. Inhibition of fumarate reductase in Leishmania major and L. donovani by chalcones (2001), Antimicrob. Agents Chemother., 45, 2023-2029.
Organisms: Leishmania donovani, Leishmania major
Natural substrates and products: fumarate + NADH + H+ -> succinate + NAD+ [Leishmania donovani, Leishmania major]
Cofactors: NADH [Leishmania donovani, Leishmania major]
Inhibitors (-): 2,4-dimethoxy-4'-allyloxychalcone [Leishmania donovani, Leishmania major]; 2,4-dimethoxy-4'-butoxychalcone [Leishmania donovani, Leishmania major]; lipochalcone A [Leishmania donovani, Leishmania major]; succinate [Leishmania donovani]
Application: medicine (might serve as target for anti-Leishmania drugs) [Leishmania donovani, Leishmania major]

Chen, M.; Bennedsen, M.; Zhai, L.; Kharazmi, A. Purification and enzymatic activity of an NADH-fumarate reductase and other mitochondrial activities of Leishmania parasites (2001), APMIS, 109, 801-808.
Organisms: Leishmania donovani, Leishmania major
Natural substrates and products: fumarate + NADH + H+ -> succinate + NAD+ (component of respiratory chain) [Leishmania donovani, Leishmania major]
Substrates and products: fumarate + NADH + H+ -> succinate + NAD+ [Leishmania donovani, Leishmania major]
Cofactors: NADH [Leishmania donovani, Leishmania major]
Inhibitors (-): Cu2+ [Leishmania donovani, Leishmania major]; malonate [Leishmania donovani]; Zn2+ (strong inhibitor) [Leishmania donovani, Leishmania major]
Specific activity: 2189 µmol/min/mg (purified enzyme from promastigotes) [Leishmania donovani]
Localisation: membrane [Leishmania donovani]; mitochondrion [Leishmania major]
Source tissue: amastigote [Leishmania donovani]; promastigote [Leishmania donovani, Leishmania major]
Molecular weight: 65000 Da [Leishmania donovani]
Application: medicine (might serve as target for anti-Leishmania drugs) [Leishmania donovani, Leishmania major]

Besteiro, S.; Biran, M.; Biteau, N.; Coustou, V.; Baltz, T.; Canioni, P.; Bringaud, F. Succinate secreted by Trypanosoma brucei is produced by a novel and unique glycosomal enzyme: NADH-dependent fumarate reductase (2002), J. Biol. Chem., 22, 38001-38012.
Organisms: Trypanosoma brucei
Protein: Q8ITL2
Natural substrates and products: fumarate + NADH + H+ -> succinate + NAD+ (involved in energy metabolism by maintaining the NAD+/NADH balance in glyoxysomes, main source of succinate production)
Substrates and products: fumarate + NADH + H+ -> succinate + NAD+
Cofactors: NADH
Specific activity: 0.142 µmol/min/mg (glyoxysomal fraction)
Localisation: glyoxysome (soluble at high ionic strength)
Molecular weight: 120000 Da
Cloning: delta FDRg2, fumarate reductase deficiency mutant

Pankhurst, K.L.; Mowat, C.G.; Miles, C.S.; Leys, D.; Walkinshaw, M.D.; Reid, G.A.; Chapman, S.K. Role of His505 in the soluble fumarate reductase from Shewanella frigidimarina (2002), Biochemistry, 41, 8551-8556.
Organisms: Shewanella frigidimarina
Reaction and mechanism: succinate + NAD+ = fumarate + NADH + H+ (His505 influences the active site)
Substrates and products: fumarate + NADH + H+ -> succinate + NAD+
Cofactors: flavocytochrome c3; NADH
Metals and ions: Na+ (internally bound, coordinated by 1 solvent water molecule and the backbone carbonyl oxygens of residues Thr506, Met507, Gly508, Glu534, and Thr536, structure analysis, His505 is not essential for maintaining the sodium binding site)
KM: 0.007 mM for fumarate (wild-type enzyme, pH 9.0, 25°C); 0.009 mM for fumarate (mutant H505A, pH 9.0, 25°C); 0.017 mM for fumarate (mutant H505Y, pH 7.5, 25°C); 0.021 mM for fumarate (mutant H505Y, pH 9.0, 25°C); 0.022 mM for fumarate (mutant H505Y, pH 6.0, 25°C); 0.025 mM for fumarate (wild-type enzyme and mutant H505Y, pH 7.2, 25°C); 0.028 mM for fumarate (wild-type enzyme, pH 7.5, 25°C); 0.043 mM for fumarate (wild-type enzyme and mutant H505A, pH 6.0, 25°C); 0.109 mM for fumarate (mutant H505A, pH 7.2, 25°C); 0.129 mM for fumarate (mutant H505A, pH 7.5, 25°C)
kcat: 32 s-1 for fumarate (mutant H505A, pH 6.0, 25°C); 79 s-1 for fumarate (mutant H505A, pH 7.2, 25°C); 101 s-1 for fumarate (mutant H505A, pH 7.5, 25°C); 105 s-1 for fumarate (mutant H505A, pH 9.0, 25°C); 210 s-1 for fumarate (wild-type enzyme, pH 9.0, 25°C); 240 s-1 for fumarate (mutant H505Y, pH 9.0, 25°C); 354 s-1 for fumarate (mutant H505Y, pH 7.2, 25°C); 363 s-1 for fumarate (mutant H505Y, pH 7.5, 25°C); 370 s-1 for fumarate (wild-type enzyme, pH 7.5, 25°C); 377 s-1 for fumarate (mutant H505Y, pH 6.0, 25°C); 509 s-1 for fumarate (wild-type enzyme, pH 7.2, 25°C); 658 s-1 for fumarate (wild-type enzyme, pH 6.0, 25°C)
Localisation: soluble
Variants: H505A (site-directed mutagenesis, altered binding structure of the sodium ion, crystal structure analysis, at pH 8.5 the activity of the mutant enzyme is similar to the wild-type enzyme, at pH 6.0 the ctivity is 20fold reduced); H505Y (site-directed mutagenesis, altered binding structure of the sodium ion, crystal structure analysis, at pH 8.5 the activity of the mutant enzyme is similar to the wild-type enzyme)
pH range: 6-9
Temperature optimum: 25 °C (assay at)
Crystal structure: mutant enzyme H505A and H505Y, hanging drop vapour diffusion method, protein solution: 6 mg/ml, 10 mM Tris-HCl, pH 8.5, well solution: 100 mM Tris-HCl, pH 7.4-8.2, 25°C, 80 mM NaCl, 16-19% PEG 8000, 10 mM fumarate, equal volume of 0.002 ml of protein solution and well solution, 10 days, cryoprotectant solution: 100 mM sodium acetate, pH 6.5, 20% PEG 8000, 10 mM fumarate, 80 mM NaCl, and 23% glycerol, X-ray diffraction structure determination and analysis at 1.8 A and 2.0 A resolution, respectively, molecular replacement
Cloning: gene fccA, expression of wild-type and mutant flavocytochrome enzymes in the enzyme-deficient strain DELTAfccA
Purification: recombinant wild-type and mutant flavocytochrome enzymes from the enzyme-deficient strain DELTAfccA
Names used: fumarate reductase

Rothery, E.L.; Mowat, C.G.; Miles, C.S.; Walkinshaw, M.D.; Reid, G.A.; Chapman, S.K. Histidine 61: an important heme ligand in the soluble fumarate reductase from Shewanella frigidimarina (2003), Biochemistry, 42, 13160-13169.
Organisms: Shewanella frigidimarina
Substrates and products: fumarate + NADH + H+ -> succinate + NAD+ (electron transfer mechanism)
Cofactors: FAD (binding structure, FAD content of wild-type and mutant enzymes, overview); heme (enzyme contains 4 bis-His-ligated, c-type hemes, His61 is involved in binding, analysis of crystal structure, fumarate dependent reoxidation of the heme groups in mutants H61A and H61M are affected); NADH
Metals and ions: Fe2+ (enzyme contains 4 bis-His-ligated, c-type hemes, His61 is involved in binding, analysis of crystal structure)
KM: pre-steady-state kinetics, solvent isotope effect, wild-type and mutant enzymes; 0.005 mM for fumarate (mutant H61M, pH 7.2 and pH 7.5, 25°C, and mutant H61A, pH 6.0, pH 7.2, pH 7.5, and pH 9.0, 25°C); 0.007 mM for fumarate (wild-type enzyme, pH 9.0, 25°C); 0.009 mM for fumarate (mutant H61A, pH 9.0, 25°C); 0.01 mM for fumarate (mutant H61M, pH 6.0, 25°C); 0.025 mM for fumarate (wild-type enzyme, pH 7.2, 25°C); 0.028 mM for fumarate (wild-type enzyme, pH 7.5, 25°C); 0.043 mM for fumarate (wild-type enzyme, pH 6.0, 25°C)
kcat: 15 s-1 for fumarate (mutant H61M, pH 9.0, 25°C); 29 s-1 for fumarate (mutant H61A, pH 9.0, 25°C); 47 s-1 for fumarate (mutant H61A, pH 7.5, 25°C); 49 s-1 for fumarate (mutant H61A, pH 7.2, 25°C); 96 s-1 for fumarate (mutant H61M, pH 7.5, 25°C); 100 s-1 for fumarate (mutant H61M, pH 6.0, 25°C); 116 s-1 for fumarate (mutant H61A, pH 6.0, 25°C); 198 s-1 for fumarate (mutant H61M, pH 7.2, 25°C); 210 s-1 for fumarate (wild-type enzyme, pH 9.0, 25°C); 370 s-1 for fumarate (wild-type enzyme, pH 7.5, 25°C); 509 s-1 for fumarate (wild-type enzyme and mutant H505Y, pH 7.2, 25°C); 658 s-1 for fumarate (wild-type enzyme and mutant H505A, pH 6.0, 25°C)
Localisation: soluble
Variants: H61A (site-directed mutagenesis, 5-10fold reduced kcat compared to the wild-type enzyme, elevated pH optimum, electrochemical analysis, crystal structure analysis, altered ligand binding of hemes and heme iron, 80% of wild-type activity can be recovered by addition of exogenous imidazole, overview); H61M (site-directed mutagenesis, 5-10fold reduced kcat compared to the wild-type enzyme, elevated pH optimum, electrochemical analysis, crystal structure analysis, altered ligand binding of hemes and heme iron, 80% of wild-type activity can be recovered by addition of exogenous imidazole, overview)
Subunits: x * 63033, wild-type enzyme, mass spectrometry
Molecular weight: 63033 Da (x * 63033, wild-type enzyme, mass spectrometry)
pH optimum: 7.2 (assay at)
Temperature optimum: 25 °C (assay at)
Crystal structure: mutant enzyme H61A and H61M, hanging drop vapour diffusion method, protein solution: 6 mg/ml, 10 mM Tris-HCl, pH 8.5, well solution: 100 mM Tris-HCl, pH 7.4-8.5, 4°C, 80 mM NaCl, 16-19% PEG 8000, 10 mM fumarate, equal volume of 0.002 ml of protein solution and well solution, 10 days, cryoprotectant solution: 100 mM sodium acetate, pH 6.5, 20% PEG 8000, 10 mM fumarate, 80 mM NaCl, and 23% glycerol, X-ray diffraction structure determination and analysis at 2.1 A and 2.2 A resolution, respectively, molecular replacement
Cloning: gene fccA, subcloning in Escherichia coli, expression of wild-type and mutant flavocytochrome enzymes in the enzyme-deficient strain DELTAfccA EG301
Purification: recombinant wild-type and mutant flavocytochrome enzymes from enzyme-deficient strain DELTAfccA EG301
Names used: fumarate reductase

Denicola, A.; Rubbo, H.; Haden, L.; Turrens, J.F. Extramitochondrial localization of NADH-fumarate reductase in trypanosomatids (2002), Comp. Biochem. Physiol. B, 133, 23-27.
Organisms: Leishmania donovani, Leishmania donovani S-2, Trypanosoma brucei, Trypanosoma cruzi
Protein: strains Y and Tulahuen [Trypanosoma cruzi]
Substrates and products: fumarate + NADH + H+ -> succinate + NAD+ [Trypanosoma brucei, Leishmania donovani, Trypanosoma cruzi, Leishmania donovani S-2]
Cofactors: NADH [Trypanosoma brucei, Leishmania donovani, Trypanosoma cruzi]
Specific activity: 0.015 µmol/min/mg (epimastigote homogenate, strain Y) [Trypanosoma cruzi]; 0.017 µmol/min/mg (epimastigote homogenate, strain Y) [Trypanosoma cruzi]; 0.017 µmol/min/mg (promastigote homogenate) [Leishmania donovani]; 0.082 µmol/min/mg (procyclic trypomastigote homogenate, strain S-2) [Trypanosoma brucei]
Localisation: extramitochondrial subcellular localization [Trypanosoma brucei, Leishmania donovani, Trypanosoma cruzi]
Source tissue: epimastigote [Trypanosoma cruzi]; promastigote [Leishmania donovani]; trypomastigote (procyclic) [Trypanosoma brucei]
Purification: partial, release from subcellular compartment by treatment with digitonin [Trypanosoma brucei, Leishmania donovani, Trypanosoma cruzi]
Names used: NADH-fumarate reductase [Trypanosoma brucei, Leishmania donovani, Trypanosoma cruzi]

Enomoto, K.; Arikawa, Y.; Muratsubaki, H. Physiological role of soluble fumarate reductase in redox balancing during anaerobiosis in Saccharomyces cerevisiae (2002), FEMS Microbiol. Lett., 215, 103-108.
Organisms: Saccharomyces cerevisiae
Protein: 2 isozymes FRDS1 and FRDS2 encoded by gene FRDS and OSM1, respectively
Natural substrates and products: fumarate + NADH + H+ -> succinate + NAD+ (physiological role in redox balancing during anaerobiosis, both isozymes are required for reoxidation of intracellular NADH)
Substrates and products: fumarate + NADH + H+ -> succinate + NAD+
Cofactors: NADH
Localisation: soluble
Variants: construction of gene disruption mutants, simultaneous disruption of genes FRDS and OSM1 cause a growth defect mutant under anaerobic conditions, while disruption of gene OSM1 alone leads to a slow growth, both due to lack in cellular NAD+, which can be overcome by addition of methylene blue or phenazine methosulfate which oxidized NADH to NAD+
Names used: FRDS

Coustou, V.; Besteiro, S.; Riviere, L.; Biran, M.; Biteau, N.; Franconi, J.M.; Boshart, M.; Baltz, T.; Bringaud, F. A mitochondrial NADH-dependent fumarate reductase involved in the production of succinate excreted by procyclic Trypanosoma brucei (2005), J. Biol. Chem., 280, 16559-16570.
Organisms: Trypanosoma brucei
Protein: FRDm2 (Q5BU12), FRDm1 (Q5BU14), Q8ITL2 (FRDm2 (Q5BU12): isozyme FRDm2; soluble glycosomal and mitochondrial enzyme forms, the latter as 2 isozymes; FRDm1 (Q5BU14): isozyme FRDm1; soluble glycosomal and mitochondrial enzyme forms, the latter as 2 isozymes; Q8ITL2: isozyme FRDg; soluble glycosomal and mitochondrial enzyme forms, the latter as 2 isozymes)
Substrates and products: fumarate + NADH + H+ -> succinate + NAD+
Cofactors: NADH
Localisation: glycosome (soluble enzyme FRDg); mitochondrion (isozymes FRDm1 and FRDm2)
Source tissue: trypanosomoid form (procyclic)
pH optimum: 7.8 (assay at)
Cloning: gene FRDg, DNA sequence determination and analysis, gene expression inhibition wby RNAi, stem-loop sense/antisense molecules, expresssion of EGFP-tagged enzyme in trypanosomes, cell line EATRO1125.T7T; gene FRDm1, DNA sequence determination and analysis, gene expression inhibition wby RNAi, stem-loop sense/antisense molecules, expresssion of EGFP-tagged enzyme in trypanosomes, cell line EATRO1125.T7T; gene FRDm2, DNA sequence determination and analysis, gene expression inhibition wby RNAi, stem-loop sense/antisense molecules, expresssion of EGFP-tagged enzyme in trypanosomes, cell line EATRO1125.T7T
Names used: FRDg; FRDm1; FRDm2; NADH-dependent fumarate reductase

Baughn, A.D.; Malamy, M.H. The essential role of fumarate reductase in haem-dependent growth stimulation of Bacteroides fragilis (2003), Microbiology, 149, 1551-1558.
Organisms: Bacteroides fragilis
Protein: frdB (Q7X478), frdA (Q7X479), frdC (Q7X480) (frdB (Q7X478): iron-sulfur cluster protein subunit; frdA (Q7X479): flavoprotein subunit; frdC (Q7X480): cytochrome b subunit)
Natural substrates and products: fumarate + NADH + H+ -> succinate + NAD+ (enzyme is required for optimal growth in presence of heme, enzyme plays a role in the generation of metabolic energy)
Substrates and products: fumarate + NADH + H+ -> succinate + NAD+
Cofactors: heme (induces enzyme expression and is required for optimal anaerobic growth); NADH
Metals and ions: Fe2+ (heme cofactor); Mg2+
Activators (+): heme induces enzyme expression and is required for optimal anaerobic growth
Specific activity: 26 µmol/min/mg (wild-type strain, assay under anaerobic conditions)
Variants: construction of in frame-deletions mutants of frdC and frdB, mutation results in mutants with no catalytic activity and threefold increased generation time compared to the wild-type strain, growth can partially be restored by addition of succinate to the medium
pH optimum: 7.6 (assay at)
Cloning: genes frdA, frdB, and frdC, organized in an operon, DNA sequence determination and analysis, subcloning in Escherichia coli, expression of mutant enzymes
Names used: FRD; fumarate reductase

Kayser, O.; Chen, M.; Kharazmi, A.; Kiderlen, A.F. Aurones interfere with Leishmania major mitochondrial fumarate reductase (2002), Z. Naturforsch. C, 57c, 717-720.
Organisms: Leishmania major
Natural substrates and products: fumarate + NADH + H+ -> succinate + NAD+
Cofactors: NADH
Inhibitors (-): 2',6-dihydroxy-2-[phenylmethylene]-3(2H)-benzofuran-3-one; 3',4',6-trihydroxy-2-[phenylmethylene]-3(2H)-benzofuran-3-one; 3',6-dihydroxy-2-[phenylmethylene]-3(2H)-benzofuran-3-one; 4',6-dihydroxy-2-[phenylmethylene]-3(2H)-benzofuran-3-one; 4,6,3'-hydroxy-4'-methoxy-2-[phenylhydroxymethylene]-3(2H)-benzofuran-3-one; 4,6,4'-hydroxy-3'-methoxy-2-[phenylhydroxymethylene]-3(2H)-benzofuran-3-one; 4,6,4'-triacetyl-3',5'-dimethoxy-2-[phenylhydroxymethylene]-3(2H)-benzofuran-3-one (i.e. bracteintriacetate); 4,6-dihydroxy-2-[phenylhydroxymethylene]-3(2H)-benzofuran-3-ol; 6-benzoyl-2-[phenylhydroxymethylene]-3(2H)-benzofuran-3-ol; 6-hydroxy-2-[(2,3,4-trihydroxyphenyl)-methylene]-3(2H)-benzofuran-3-one-5-beta-D-glucopyranoside (i.e. bractein); 6-hydroxy-2-[phenylmethylene]-3(2H)-benzofuran-3-one; 6-hydroxy-3',4'-dimethoxy-2-[phenylhydroxymethylene]-3(2H)-benzofuran-3-one; 6-hydroxy-benzofuran-3-one; 6-methoxy-2-[phenylmethylene]-3(2H)-benzofuran-3-one; inhibitory potency of aurones and auronols, overview
Localisation: mitochondrion
Purification: partially, preparation of the mitochondrial fraction
Application: medicine (aurones and auronols can be used as antiprotozoal compounds because the kill intracellularly persisting amastigozyte of Leishmania major by inhibiting respiratory function of parasite mitochondria)
Names used: FRD; fumarate reductase; NADH-FRD

Hudson, J.M.; Heffron, K.; Kotlyar, V.; Sher, Y.; Maklashina, E.; Cecchini, G.; Armstrong, F.A. Electron transfer and catalytic control by the iron-sulfur clusters in a respiratory enzyme, E. coli fumarate reductase (2005), J. Am. Chem. Soc., 127, 6977-6989.
Organisms: Escherichia coli
Cofactors: FAD
Metals and ions: Fe-S cluster (three Fe-S clusters relay electrons over more than 30 A, varying the medial [4Fe-4S] cluster potential over a 100 mV range does not have a significant effect on the inherent kinetics of electron transfer to and from the active-site flavin)

Zaunmueller, T.; Kelly, D.J.; Gloeckner, F.O.; Unden, G. Succinate dehydrogenase functioning by a reverse redox loop mechanism and fumarate reductase in sulphate-reducing bacteria (2006), Microbiology, 152, 2443-2453.
Organisms: Desulfovibrio desulfuricans
Substrates and products: fumarate + reduced benzylviologen -> succinate + benzylviologen

Matsumoto, J.; Sakamoto, K.; Shinjyo, N.; Kido, Y.; Yamamoto, N.; Yagi, K.; Miyoshi, H.; Nonaka, N.; Katakura, K.; Kita, K.; Oku, Y. Anaerobic NADH-fumarate reductase system is predominant in the respiratory chain of Echinococcus multilocularis, providing a novel target for the chemotherapy of alveolar echinococcosis (2008), Antimicrob. Agents Chemother., 52, 164-170.
Organisms: Echinococcus multilocularis, Echinococcus multilocularis Nemuro
Substrates and products: fumarate + NADH + H+ -> succinate + NAD+ [Echinococcus multilocularis, Echinococcus multilocularis Nemuro]
Cofactors: NADH [Echinococcus multilocularis]
Inhibitors (-): 1-[[2-(4-tert-butylphenyl)ethyl]amino]phthalazin-5-ol [Echinococcus multilocularis]; N-(4-[[2-(4-tert-butylphenyl)ethyl]amino]phthalazin-6-yl)prop-2-enamide [Echinococcus multilocularis]; N-[2-(4-tert-butylphenyl)ethyl]-5-(1-methylethoxy)phthalazin-1-amine [Echinococcus multilocularis]; N-[2-(4-tert-butylphenyl)ethyl]-5-methoxyphthalazin-1-amine [Echinococcus multilocularis]; N-[2-(4-tert-butylphenyl)ethyl]phthalazin-1-amine (quinazoline) [Echinococcus multilocularis]; N1-[2-(4-tert-butylphenyl)ethyl]phthalazine-1,6-diamine [Echinococcus multilocularis]; N1-[2-(4-tert-butylphenyl)ethyl]phthalazine-1,7-diamine [Echinococcus multilocularis]
IC50: 0.0021 mM for N1-[2-(4-tert-butylphenyl)ethyl]phthalazine-1,7-diamine (in 30 mM potassium phosphate (pH 7.4) and 1 mM MgCl2, at 25°C) [Echinococcus multilocularis]; 0.0023 mM for N-[2-(4-tert-butylphenyl)ethyl]phthalazin-1-amine (in 30 mM potassium phosphate (pH 7.4) and 1 mM MgCl2, at 25°C) [Echinococcus multilocularis]; 0.016 mM for N-(4-[[2-(4-tert-butylphenyl)ethyl]amino]phthalazin-6-yl)prop-2-enamide (in 30 mM potassium phosphate (pH 7.4) and 1 mM MgCl2, at 25°C) [Echinococcus multilocularis]; 0.048 mM for N-[2-(4-tert-butylphenyl)ethyl]-5-methoxyphthalazin-1-amine (in 30 mM potassium phosphate (pH 7.4) and 1 mM MgCl2, at 25°C) [Echinococcus multilocularis]; 0.062 mM for N1-[2-(4-tert-butylphenyl)ethyl]phthalazine-1,6-diamine (in 30 mM potassium phosphate (pH 7.4) and 1 mM MgCl2, at 25°C) [Echinococcus multilocularis]; 0.071 mM for 1-[[2-(4-tert-butylphenyl)ethyl]amino]phthalazin-5-ol (in 30 mM potassium phosphate (pH 7.4) and 1 mM MgCl2, at 25°C) [Echinococcus multilocularis]; 0.91 mM for N-[2-(4-tert-butylphenyl)ethyl]-5-(1-methylethoxy)phthalazin-1-amine (in 30 mM potassium phosphate (pH 7.4) and 1 mM MgCl2, at 25°C) [Echinococcus multilocularis]; 4.1 mM for N-[2-(4-tert-butylphenyl)ethyl]-5-methoxyphthalazin-1-amine (in 30 mM potassium phosphate (pH 7.4) and 1 mM MgCl2, at 25°C) [Echinococcus multilocularis]
Specific activity: 0.045 µmol/min/mg (in 30 mM potassium phosphate (pH 7.4) and 1 mM MgCl, at 25°C) [Echinococcus multilocularis]
Localisation: mitochondrion [Echinococcus multilocularis]
Source tissue: protoscolex [Echinococcus multilocularis]

Mercado-Lubo, R.; Gauger, E.J.; Leatham, M.P.; Conway, T.; Cohen, P.S. A Salmonella enterica serovar typhimurium succinate dehydrogenase/fumarate reductase double mutant is avirulent and immunogenic in BALB/c mice (2008), Infect. Immun., 76, 1128-1134.
Organisms: Salmonella enterica
Protein: serovar typhimurium SR-11
Substrates and products: fumarate + NADH + H+ -> succinate + NAD+
Cofactors: NADH
Variants: DELTAfrdABCD mutant (fumarate reductase) is deficient in the ability to run the reductive branch of the tricarboxylic acid cycle, fumarate reductase can replace succinate dehydrogenase by running in the same direction as succinate dehydrogenase in order to run a full tricarboxylic acid cycle
Names used: fumarate reductase

Buettner, F.F.; Bendallah, I.M.; Bosse, J.T.; Dreckmann, K.; Nash, J.H.; Langford, P.R.; Gerlach, G.F. Analysis of the Actinobacillus pleuropneumoniae ArcA regulon identifies fumarate reductase as a determinant of virulence (2008), Infect. Immun., 76, 2284-2295.
Organisms: Actinobacillus pleuropneumoniae
Substrates and products: fumarate + NADH + H+ -> succinate + NAD+
Cofactors: NADH
Names used: FRD; FRdABCD (fumarate reductase enzym complex)

Iwata, F.; Shinjyo, N.; Amino, H.; Sakamoto, K.; Islam, M.K.; Tsuji, N.; Kita, K. Change of subunit composition of mitochondrial complex II (succinate-ubiquinone reductase/quinol-fumarate reductase) in Ascaris suum during the migration in the experimental host (2008), Parasitol. Int., 57, 54-61.
Organisms: Ascaris suum
Substrates and products: fumarate + NADH + H+ -> succinate + NAD+
Cofactors: NADH
Specific activity: 12.3 µmol/min/mg (in mitochondria of L3 larvae, at 25°C, using 50 mM potassium phosphate (pH 7.5)); 34.4 µmol/min/mg (in mitochondria of adult worms, at 25°C, using 50 mM potassium phosphate (pH 7.5)); 43 µmol/min/mg (in mitochondria of L3 larvae, at 25°C, using 50 mM potassium phosphate (pH 7.5))
Localisation: mitochondrion
Source tissue: adult; larva (third stage L3 larvae and lung stage LL3 larvae)
Names used: NADH-fumarate reductase

Shiomi, K.; Hatano, H.; Morimoto, H.; Ui, H.; Sakamoto, K.; Kita, K.; Tomoda, H.; Lee, E.W.; Heo, T.R.; Kawagishi, H.; Omura, S. Decursin and decursinol angelate selectively inhibit NADH-fumarate reductase of Ascaris suum (2007), Planta Med., 73, 1478-1481.
Organisms: Ascaris suum
Substrates and products: fumarate + NADH + H+ -> succinate + NAD+
Cofactors: NADH
Inhibitors (-): decursin; decursinol; decursinol angelate
IC50: 0.0011 mM for decursin; 0.0027 mM for decursinol angelate; 0.0048 mM for decursinol
Names used: NADH-fumarate reductase; NFRD

Camarasa, C.; Faucet, V.; Dequin, S. Role in anaerobiosis of the isoenzymes for Saccharomyces cerevisiae fumarate reductase encoded by OSM1 and FRDS1 (2007), Yeast, 24, 391-401.
Organisms: Saccharomyces cerevisiae
Substrates and products: fumarate + NADH + H+ -> succinate + NAD+
Cofactors: NADH
Localisation: cytosol
Names used: Frds1p (main fumarate reductase under anaerobiosis); fumarate reductase

Osanai, A.; Harada, S.; Sakamoto, K.; Shimizu, H.; Inaoka, D.K.; Kita, K. Crystallization of mitochondrial rhodoquinol-fumarate reductase from the parasitic nematode Ascaris suum with the specific inhibitor flutolanil (2009), Acta Crystallogr. Sect. F, 65, 941-944.
Organisms: Ascaris suum
Inhibitors (-): flutolanil (fungizide)
IC50: 0.000081 mM for flutolanil (promising lead compound for anthelminthics)
Localisation: mitochondrion
Source tissue: muscle (from adult Ascaris suum)
Crystal structure: crystallized in the presence of octaethyleneglycol monododecyl ether and n-dodecyl-beta-D-maltopyranoside in a 3:2 weight ratio, crystals belongs to a orthorhombic space group with unit-cell parameters a=123.75 A, b= 29.08 A and c=221.12 A, diffracted to 2.8 A resolution using synchrotron radiation
Purification: mitochondria prepared from the muscle are used for purification on a DEAE Sepharose FF column
Names used: mitochondrial rhodoquinol-fumarate reductase; QFR